ASCL1
Organism: Homo sapiens
Identifier: P50553
Protein name: Achaete-scute homolog 1

Regulation collected from pathway and interaction resources:
CSNK2A1 (Casein kinase II subunit alpha) acts on ASCL1 [phosphoELM; PMID 15318167]
DTX1 (E3 ubiquitin-protein ligase DTX1) inhibits ASCL1 [SIGNOR; PMID 11564735]
PAX6 (Paired box protein Pax-6) inhibits ASCL1 [SPIKE; PMID 15733660]
SOX10 (Transcription factor SOX-10) activates ASCL1 [SPIKE; PMID 12691661]
TLX1 (T-cell leukemia homeobox protein 1) acts on ASCL1 [SPIKE; PMID 19250647]
Signalling regulators without a cited paper, each activates ASCL1: CREBBP, HES6, NOTCH1 [Wang]
Signalling regulators without a cited paper, each inhibits ASCL1: HES1, PARP1, TLE1 [Wang]
HES1 (Transcription factor HES-1) represses transcription of ASCL1 [DoRothEA-A, ExTRI, HTRI, HTRIdb, JASPAR, NTNU.Curated, Pavlidis2021, SIGNOR, TRRUST, DoRothEA confidence A; PMID 11054669, 11756408, 11940670, 18344989, 19109490, 20506217, 21573214, 22718343, 30030829, 9144241, 9570134]
RBPJ (Recombining binding protein suppressor of hairless) represses transcription of ASCL1 [ExTRI, Pavlidis2021, TFactS, DoRothEA confidence D; PMID 11306509, 22718343, 9102301, 9133387]
HES5 (Transcription factor HES-5) represses transcription of ASCL1 [Pavlidis2021, SIGNOR; PMID 17006542, 22735158, 30030829]
NOTCH1 (Neurogenic locus notch homolog protein 1) represses transcription of ASCL1 [TFactS; PMID 11306509, 9102301, 9133387]
FOXN4 (Forkhead box protein N4) represses transcription of ASCL1 [GEREDB, Pavlidis2021; PMID 17728344, 24257627]
NEUROG2 (Neurogenin-2) represses transcription of ASCL1 [ExTRI, GEREDB, Pavlidis2021; PMID 16766700, 23139813]
CHD8 (ATP-dependent chromatin remodeler CHD8) represses transcription of ASCL1 [SIGNOR; PMID 32839322]
CREB1 (Cyclic AMP-responsive element-binding protein 1) induces transcription of ASCL1 [Pavlidis2021; PMID 17124508]
CTNNB1 (Catenin beta-1) induces transcription of ASCL1 [Pavlidis2021; PMID 15031118]
GLI2 (Transcription activator GLI2) induces transcription of ASCL1 [ExTRI, NTNU.Curated, Pavlidis2021; PMID 21559470]
HES4 (Transcription factor HES-4) induces transcription of ASCL1 [Pavlidis2021; PMID 25480889]
HES6 (Transcription cofactor HES-6) represses transcription of ASCL1 [TRRUST, DoRothEA confidence D; PMID 16103883]
HNRNPR (Heterogeneous nuclear ribonucleoprotein R) regulates transcription of ASCL1 [TRRUST; PMID 25124043]
LMO3 (LIM domain only protein 3) activates (majority of sources) or inhibits ASCL1 [SIGNOR, TRRUST; PMID 21573214]
MYCN (N-myc proto-oncogene protein) induces transcription of ASCL1 [Pavlidis2021; PMID 17124508]
NHLH2 (Helix-loop-helix protein 2) activates (majority of sources) or inhibits ASCL1 [ExTRI, SIGNOR, TRRUST, DoRothEA confidence D; PMID 21573214]
PAX6 (Paired box protein Pax-6) represses transcription of ASCL1 [Pavlidis2021; PMID 26138486]
Transcription factors without a cited paper, each regulates transcription of ASCL1: SOX10 [TFe, DoRothEA confidence A]
hsa-let-7i targets the mRNA of ASCL1 [miRTarBase; PMID 23884650]
Binding partners, no direction known: ASCL1 [HINT, HPRD; PMID 8900141, 8948587]; EP300 [HPRD, NetPath; PMID 11564735]; MEF2A [BioGRID, HINT, HPRD, Lit-BM-17; PMID 8900141, 8662987]; SMAD4 [Cui2007, Wang]; TCF3 [BioGRID, HINT, IntAct, Lit-BM-17, SPIKE; PMID 15318167, 10903890, 33961781, 17145710]; TCF4 [HINT, HPRD, IntAct, Lit-BM-17, SPIKE; PMID 10903890, 33961781, 17145710]; UBQLN1 [HPRD, HuRI; PMID 15492808]

Intercellular roles and location: intracellular, transmembrane
SIGNOR pathways: Retinoic acid Signaling
NetPath pathways: Notch